DCTN5 (dynactin 5 (p25))
Signalling relations curated in SPIKE. Organism: Homo sapiens.

- Interacts with: NINL (Y2H) [PMID 16189514]